Relations of Homo sapiens PGLYRP1 in Comparative Toxicogenomics Database, through Pathway Commons
Pathway Commons computed the links between genes from records about chemicals. Many just mean that two genes share a chemical or a treatment in the cited papers.

PGLYRP1 has its expression controlled by TP53 [PMID 15016801].
PGLYRP1 is affected by 17beta-estradiol [PMID 22217510]; 3,3',5,5'-tetrabromobisphenol A [PMID 25461914]; 5-fluorouracil; benzo[a]pyrene [PMID 27901495]; bisphenol A [PMID 31601247]; cisplatin [PMID 27392435]; fulvestrant [PMID 31601247]; lead(0) [PMID 31636367]; norethisterone acetate [PMID 22217510]; paracetamol [PMID 26690555]; valproic acid [PMID 29154799].